Organism: Cricetulus griseus
Source: CORUM 5.0

Subunits:
1. Cdh5
2. Ctnna1
3. Ctnnb1
4. Pard3

Complex: Pard3-Cdh5-Ctnna1-Ctnnb1 complex